An enzyme class
Reactions measured:
- Cyanide + Thiosulfate <-> Sulfite + Thiocyanate
- 1,4-Dithiothreitol + Thiosulfate <-> Oxidized dithiothreitol + Sulfide + Sulfite

EC 2.8.1.1, thiosulfate sulfurtransferase (SABIO-RK enzyme)
Other names: thiosulfate:cyanide sulfurtransferase; thiosulfate cyanide transsulfurase; thiosulfate thiotransferase; rhodanese; rhodanase
Class: Transferases > Transferring sulfur-containing groups > Sulfurtransferases